Data on one enzyme class from the literature (BRENDA) (part 2 of 9)
Activators (+) in Rattus norvegicus: AMPKalpha needs to be activated by phosphorylation on Thr172. Reactive oxygen species contribute to AMPK activation, mechanism, overview [Witczak 2008]; pioglitazone (i.e. 5-((4-(2-(5-ethyl-2-pyridinyl)ethoxy)-phenyl)methyl)-(+)-2,4-thiazolidinedione, a drug that is used to treat type 2 diabetes, a thiazolidinedione, reduces blood glucose levels in rodents via activation of AMPK in skeletal muscle) [Witczak 2008]; rosiglitazone (i.e. 5-((4-(2-(methyl-2-pyridinylamino)ethoxy)phenyl)methyl)-2,4-thiazol-idinedione, a drug that is used to treat type 2 diabetes, a thiazolidinedione, reduces blood glucose levels in rodents via activation of AMPK in skeletal muscle) [Witczak 2008]; rotenone (a cellular metabolic poison that activates AMPK in numerous cell types, including skeletal muscle, mechanism, overview) [Witczak 2008]; 5-aminoimidazole-4-carboxamide riboside (i.e. AICAR, a specific AMPK activator) [Robertson 2008]; compound C (inhibits AMPK and phase II, but not phase I, of hypoxic pulmonary vasoconstriction) [Robertson 2008]; phosphorylation of AMPK at Thr172 of the alpha-subunit activates the enzyme [Robertson 2008, Vadasz 2008]; glucocorticoid (treatment inhibits AMPK activity in rat adipose tissue and heart, while stimulating it in the liver and hypothalamus, similar to activity in vitro in the primary adipose and hypothalamic cells) [Christ-Crain 2008]; metformin (co-administration of dexamethasone and metformin decreases insulin-stimulated glucose uptake compared with metformin alone) [Christ-Crain 2008]; leptin (induces AMPK phosphorylation and activation) [Summermatter 2008]; 5'-AMP (up to 10fold activation, AMP also promotes net phosphorylation at a critical threonine residue Thr172 within the kinase domain that can generate a further 100fold activation, the combined effect being 1000fold) [Hardie 2008]; leptin (the classical adipokine, released from adipocytes, stimulates the alpha2 isoform of AMPK and hence fatty acid oxidation in skeletal muscle) [Hardie 2008]; activating phosphorylation of AMPK at Thr172 of the alpha-subunit, e.g. by CaMKKbeta or LBK1, inhibiting dephosphorylation by phosphatase PP2C [Hardie 2008]; thiazolidinediones [Hardie 2008]; the enzyme is activated by phosphorylation at Thr172 [Ronnett 2008]; cellular energy stress and other signals activate AMPK by various pathways, leading as a main consequence to compensatory measures that increase ATP generation and decrease ATP consumption [Riek 2008]
Activators (+) in Rattus norvegicus: phosphorylation of AMPK activates the enzyme [Iseli 2008]; Calmodulin (activation of AMPK is mediated by a CO2-triggered increase in intracellular Ca2+ concentration and Ca2+/calmodulin-dependent kinase kinase-beta, CaMKK-beta) [Vadasz 2008]; 5-aminoimidazole-4-carboxamide riboside (AICAR, in perfused hindlimb, AICAR induces glucose uptake, that is associated with increased translocation of the glucose transporter, GLUT4, to the plasma membrane. Reduces insulin-stimulated glycogen synthase activity in isolated skeletal muscle. Diminishes ectopic lipid deposition in liver and muscle of Zucker diabetic fatty rats and slows the progression to type 2 diabetes in these animals) [Hegarty 2009]; A-769662 (small molecule direct activator of AMPK, reduces fatty acid synthesis in primary hepatocytes) [Hegarty 2009]; 5-aminoimidazole-4-carboxamide riboside (AICAR, activation of the alpha2 isoform of AMPK in response to treatment with the AMPK activator AICAR, is much greater in the glycogen-depleted state) [McBride 2009]; 5-aminoimidazole-4-carboxamide-1-beta-D-ribofuranoside (AICAR, activates AMPK, wherby altering the expression of a variety of genes, including those for uncoupling protein (UCP)-3 and GLUT-4 in muscle, and fatty acid synthase and phosphoenolpyruvate carboxykinase in hepatocytes) [Zou 2008]; AMPK may be sensitive to the lipid status of a cell and activation may be influenced by intracellular fatty acid availability independent of cellular AMP levels [Zou 2008]; 5-aminoimidazole-4-carboxamide-1-beta-D-ribofuranoside (AICAR, chronic AMPK activation with AICAR decreases blood pressure in rats displaying features of the insulin resistance syndrome) [Li 2010]; diabetic rats treated with cilostazol, a selective inhibitor of phosphodiesterase 3, exhibit normalization of endothelial function that is linked to AMPK activation producing increased endothelial nitric oxide synthase activity and NO production. In the ischemic heart, both catalytic alpha1-isoform and alpha2-isoform of AMPK containing regulatory gamma1-isoform or gamma2-isoform are activated [Li 2010]; interleukin-6 (directly activates AMPK in vivo and in vitro. Activates AMPK in skeletal muscle by increasing the concentration of cAMP and the AMP:ATP ratio. AMPK activation coincides temporally with a nearly 3fold increase in the AMP:ATP ratio in the extensor digitorum longus) [Kelly 2009]; isoproterenol [Kelly 2009]; resveratrol (resveratrol exerts anti-hypertrophic effects by activating AMPK via LKB1 and inhibiting Akt, thus suppressing protein synthesis and gene transcription. Level of phosphorylated AMPK is significantly increased in resveratrol-treated cardiac myocytes in the absence or presence of phenylephrine) [Chan 2008]
Activators (+) in Rattus norvegicus: 5-aminoimidazole-4-carboxamide riboside (AICAR, increases phosphorylation of acetyl-CoA carboxylase and AMPK in INS832/13 cells) [Meares 2010]; Diethylamine NONOate (nitric oxide donor, stimulates rapid and transient AMPK phosphorylation in INS832/13 cells and islets) [Meares 2010]; interleukin-1 (induces nitric oxide-dependent activation of AMPK) [Meares 2010]; nitric oxide (AMPK is transiently activated by nitric oxide in insulinoma cells and rat islets following interleukin-1 treatment or by the exogenous addition of nitric oxide) [Meares 2010]; 5-aminoimidazole-4-carboxamide riboside (AICAR) [Kola 2008]; corticosterone (counteracts inhibiting effect of sucrose and increases hypothalamic AMPK activity to levels comparable with saline-drinking animals) [Kola 2008]; D-glucose [Kola 2008]; dexamethasone (induces increase in AMPK in primary rat hypothalamic cell cultures, suggesting a direct effect of glucocorticoids on AMPK activity) [Kola 2008]; Insulin (insulin-induced hypoglycaemia in rats increases AMPK phosphorylation and alpha2AMPK activity in the arcuate nucleus/dorso-mediobasal hypothalamus and paraventricular nucleus) [Kola 2008]; leptin (has a tissue-specific effect on AMPK. In the skeletal muscle, it stimulates AMPK activity) [Kola 2008]; inhibition of intracellular glucose utilisation through the administration of 2-deoxyglucose increases hypothalamic AMPK activity and food intake. Diabetic rats have enhanced AMPK activity, despite their high glucose levels, which should suppress hypothalamic AMPK. Thyroid hormones stimulate AMPK and acetyl-CoA carboxylase expression in skeletal muscle. 1 h of strenuous exercise in rats does not elicit significant changes in hypothalamic AMPK activity despite an increase in plasma ghrelin [Kola 2008]; AMP (wild-type is activated about 2fold in the presence of 0.2 mM. The catalytic activity and substrate binding affinity of AMPK are separately regulated by AMP binding and the assembly of beta- and gamma-subunits onto the alpha-subunit) [Chen 2009]; CaMKKbeta (phosphorylates) [Chen 2009]; 5-aminoimidazole-4-carboxamide ribonucleoside (AICAR, a potent activator of AMPK. If treated with small to moderate concentrations, embryonic hippocampal neurons cultured in conditions of glucose deprivation have improved survival) [Spasic 2009]; elevated phosphorylation of AMPK and R2-GABAB in the hippocampus of a rat ischemic in vivo model [Spasic 2009]; 2',3',5'-tri-O-acetyl-N-(3-hydroxyphenyl)adenosine (EC50 of 0.3273 mM) [Gao 2019]
Activators (+) in Rattus norvegicus: AMP (EC50 of 0.2733 mM) [Gao 2019]; adenosine (0.0001-0.5 mM) has no direct stimulating effect on enzyme activity [Gao 2019]; N-(3-hydroxyphenyl)adenosine (activates the enzyme with 1.4fold maximal activity at 0.001 mM) [Gao 2019]; 5-aminoimidazole-4-carboxamide riboside [Moral-Sanz 2016]; A-769662 [Moral-Sanz 2016]; [([5-(5-oxo-4,5-dihydro-1,2-oxazol-3-yl)furan-2-yl]phosphoryl)bis(oxy)methylene]bis(2-methylpropanoate) (i.e. C13) [Moral-Sanz 2016]
Inhibitors (-) in Rattus norvegicus: protein phosphatase C [Ingebritsen 1981]; 5'-fluorosulfonylbenzoyladenosine [Carling 1991]; adenosine [Carling 1991]; ADP [Carling 1991]; glycerol (25% v/v, reversible inhibition) [Ferrer 1984]; EGTA [Beg 1987]; Inhibitor W-7 (specific Ca2+/calmodulin-dependent kinase inhibitor) [Beg 1987]; Trifluperazine (specific Ca2+/calmodulin-dependent kinase inhibitor) [Beg 1987]; no inhibition by adenosine-5'-pentaphospho-5'-adenosine [Ferrer 1987]; hydroxymethylglutaryl-CoA (only with hydroxymethylglutaryl-CoA reductase as substrate) [Omkumar 1994]; 2'-deoxy-ATP [Henin 1996]; ara-ATP [Henin 1996]; adenosine-5'-tetraphospho-5'-adenosine (i.e. AP4A, inhibits in the presence of AMP) [Weekes 1994]; 8-bromo-AMP [Musi 2001]; adenine-9-beta-D-arabinofuranoside [Musi 2001]; iodotubercidin [Musi 2001]; naringin (inhibits enzyme phosphorylation) [Samari 2005]; complex formation between isozyme alpha1 and NDPK-H1 inhibits the AMPK activity, inhibition by NDPK is reduced by addition of ADP or GTP, overview [Crawford 2005]; 5-aminoimidazole-4-carboxamide-1-beta-D-ribonucleoside (i.e. AICAR) [Borger 2008]; compound C (i.e. dorsomorphin or 6-[4-(2-piperidin-1-yl-ethoxy)-phenyl]-3-pyridin-4-yl-pyrrazolo[1,5-a]-pyrimidine) [Borger 2008]; prosurvival effects of rapamycin are consistent with mTOR inhibition being a critical downstream mediator of AMPK in persistent low oxygen [Borger 2008]; Cu2+ (copper deficiency results in AMP-activated protein kinase activation and acetyl-CoA carboxylase phosphorylation in rat cerebellum, overview) [Gybina 2008]; A-769662 (allosterically regulates AMPK activity) [Witczak 2008]; compound C (i.e. 6-[4-(2-piperidin-1-ylethoxy)-phenyl]-3-pyridin-4-yl-pyrrazolo[1,5-a]-pyrimidine, a cell-permeable pyrrazolopyrimidine compound that can act as a reversible and ATP competitive inhibitor of AMPK) [Witczak 2008]; glucocorticoid (treatment inhibits AMPK activity in rat adipose tissue and heart, while stimulating it in the liver and hypothalamus, similar to activity in vitro in the primary adipose and hypothalamic cells) [Christ-Crain 2008]; activating phosphorylation of AMPK at Thr172 of the alpha-subunit, e.g. by CaMKKbeta or LBK1, inhibiting dephosphorylation by phosphatase PP2C [Hardie 2008]; compound C (i.e. dorsomorphin or 6-[4-(2-piperidin-1-yl-ethoxy)-phenyl]-3-pyridin-4-yl-pyrrazolo[1,5-a]-pyrimidine, a specific inhibitor of AMPK) [Ronnett 2008]; inhibition or downregulation of AMPK via adenoviral delivery of dominant-negative AMPK-alpha prevents CO2-induced Na,K-ATPase endocytosis [Vadasz 2008]
Inhibitors (-) in Rattus norvegicus: AMPK phosphorylation is significantly reduced in Zucker diabetic fa/fa rats compared with lean, wild-type controls and the reduction in active phosphorylated AMPKalpha is associated with an increase in protein phosphatase 2C (PP2C). AMPK activity is reduced in aortic endothelium or skeletal muscle of obese rats compared with lean animals. Possibility that chronic exposure of cells to fatty acids may inhibit AMPK activation. Feeding of a high fat diet significantly decreases AMPK in the liver and muscles [Zou 2008]; 2'5'-dideoxyadenosine (inhibits ability of interleukin-6 to activate AMPK) [Kelly 2009]; propranolol (effects of interleukin-6 on both AMPK activity and energy state are inhibited by coincubation with propranolol, suggesting involvement of beta-adrenergic signaling) [Kelly 2009]; 6-[4-(2-piperidin-1-yl-ethoxy)-phenyl]-3-pyridin-4-yl-pyrrazolo[1,5-a]-pyrimidine (compound C) [Kola 2008]; leptin (has a tissue-specific effect on AMPK, in the hypothalamus, it decreases hypothalamic AMPK activity) [Kola 2008]; metformin (can inhibit the stimulatory effect of dexamethasone in primary hypothalamic culture, blocks the AMPK phosphorylation induced by low glucose in primary cultures of hypothalamic neurones) [Kola 2008]; lower basal AMPK activity in paraventricular nucleus may be due to effects of hyperinsulinaemia and/or hyperglycaemia, which suppress AMPK activity in multiple hypothalamic nuclei [Kola 2008]; propylthiouracil (inhibits stimulation by thyroid hormones) [Kola 2008]; sucrose (sucrose-drinking animals have lower hypothalamic AMPK activity compared to saline-drinking control rats) [Kola 2008]; autoinhibition of AMPK by the autoinhibitory domain. The autoinhibitory domain in the holoenzyme has a bona fide inhibiting role in the rate of phosphoryl transfer (kcat) as it does in the catalytic kinase domain/autoinhibitory domain fragments [Chen 2009]; compound C [Moral-Sanz 2016]; compound C (i.e. 6-[4-(2-piperidin-1-ylethoxy)phenyl]-3-pyridin-4-yl-pyrazolo[1,5-a]pyrimidine) [Hermann 2018]
KM in Rattus norvegicus: 0.14 mM for ATP (pH 7.5, 37°C) [Harwood 1984]; 0.00085 mM for hydroxymethylglutaryl-CoA reductase (pH 6.5, 30°C, low-MW kinase) [Beg 1987]; 0.0029 mM for histone H1 (pH 6.5, 30°C, low-MW kinase) [Beg 1987]; 0.028 mM for ATP (pH 6.5, 30°C, low-MW kinase) [Beg 1987]; 0.295 mM for ATP (pH 7.5, 37°C) [Ferrer 1987]; 0.315 mM for ATP (pH 7.5, 37°C, in presence of AMP) [Ferrer 1987]; 0.046 mM for ATP (in absence of AMP) [Henin 1996]; 0.117 mM for ATP (in presence of ZMP) [Henin 1996]; 0.123 mM for ATP (in presence of AMP) [Henin 1996]; 0.055 mM for peptide SAMS [Mukhtar 2008]; 0.101 mM for peptide QKFQRELSTKWVLN [Mukhtar 2008]; glucosyl-beta-cyclodextrin binding kinetics, association and dissociation, and thermodynamics [Mobbs 2015]
Specific activity in Rattus norvegicus: 0.069 µmol/min/mg [Carling 1991]; 3.130 nU/mg [Harwood 1984]; 0.292 µmol/min/mg [Beg 1987]; 0.0102 µmol/min/mg [Omkumar 1994]; autophagic activity under different conditions [Samari 2005]; 7.6 µmol/min/mg (purified recombinant enzyme) [Iseli 2008]
Function in Rattus norvegicus: metabolism (is a key regulator of cellular and whole-body energy homeostasis that co-ordinates metabolic pathways in order to balance nutrient supply with energy demand) [Oakhill 2009]; physiological function (AMPK activation alters the expression of a variety of genes, including phosphoenolpyruvate carboxykinase in hepatocytes. Reduced AMPK activation may play an important role in the lipid accumulation and genesis of endothelial dysfunction in obese rats. Endothelial AMPK activity may inhibit glycerol-3-phosphate acyltransferase, required for de novo synthesis of diacylglycerol) [Zou 2008]; physiological function (AMPK activation inhibits ICAM-1 mediated migration of lymphocytes across primary microvascular endothelial cells) [Li 2010]; metabolism (active AMPK promotes the functional recovery of beta-cell oxidative metabolism and abrogates the induction of pathways that mediate cell death such as caspase-3 activation following exposure to nitric oxide) [Meares 2010]; physiological function (AMPK mediates cold-induced resistance to anorexigenic signalling in the hypothalamus. Activation of AMPK can contribute to hyperphagia. Inhibition of AMPK inhibits the hypoglycaemia-induced increase in the counter-regulatory hormones glucagon, corticosterone and catecholamines, causing a severe and prolonged hypoglycaemia) [Kola 2008]; evolution (the AMPK beta-subunit CBM has a beta-sandwich fold with the conserved residues Trp100, Lys126 and Trp133 (residue numbers according to beta1-CBM), classifying it under the CBM48 family) [Mobbs 2015]; the beta-subunit exists in two isoforms (beta1 and beta2) and contains a carbohydrate-binding module (CBM) that interacts with glycogen. The two CBM isoforms (beta1- and beta2-CBM) are near identical in sequence and structure, yet show differences in carbohydrate-binding affinity. beta2-4CBM binds linear carbohydrates with -fold greater affinity than beta1-CBM and binds single alpha1,6-branched carbohydrates up to 30fold tighter [Mobbs 2015]; physiological function (the enzyme couples inhibition of mitochondrial metabolism by hypoxia to acute hypoxic pulmonary vasoconstriction and progression of pulmonary hypertension. Inhibition of complex I of the mitochondrial electron transport chain activates the enzyme and inhibits Kv1.5 channels in pulmonary arterial myocytes. The enzyme is the primary mediator of reductions in Kv1.5 channels following inhibition of mitochondrial oxidative phosphorylation during hypoxia and by mitochondrial poisons) [Moral-Sanz 2016]
Function in Rattus norvegicus: physiological function (intrinsic activation of the enzyme has functional protective effects in the reperfused atria when glucose is the only available energetic substrate whereas it is deleterious when palmitate is also available) [Hermann 2018]
Expression in Rattus norvegicus: up-regulated (3 days of recurrent insulin-induced hypoglycaemia results in an increase in the gene expression of alpha1- and alpha2AMPK in the whole hypothalamus and in the dorso-mediobasal hypothalamus) [Kola 2008]; up-regulated (enzyme activity significantly increases during ischemia, remaining activated during reperfusion) [Hermann 2018]
Localisation in Rattus norvegicus: cytosol (predominant) [Ingebritsen 1981]; microsome [Carling 1991, Beg 1978, Ingebritsen 1978, Beg 1982, Ferrer 1984, Ferrer 1987, Beg 1979, Beg 1984a]; cytosol [Ingebritsen 1978, Beg 1982, Ferrer 1984, Harwood 1984, Ferrer 1985, Beg 1987, Ferrer 1987, Beg 1979, Weekes 1994, Beg 1984a, Crawford 2005]; mitochondrion [Gybina 2008]; differential localization patterns of AMPKalpha 1 and AMPKalpha2 [Witczak 2008]; cytosol (AMPK alpha and beta subunits are located both in the cytosol (associated to the rough endoplasmic reticulum) and in close association with rosettes of glycogen particles. Labeling for the alpha(1) and alpha(2) subunits of AMPK is about 2fold greater over glycogen than over cytosol, whereas labeling for beta(1) is 8fold higher over the glycogen particles than over the cytosol) [Bendayan 2009]; glycogen particle (AMPK alpha and beta subunits are located both in the cytosol (associated to the rough endoplasmic reticulum) and in close association with rosettes of glycogen particles. Labeling for the alpha(1) and alpha(2) subunits of AMPK is about 2fold greater over glycogen than over cytosol, whereas labeling for beta(1) is 8fold higher over the glycogen particles than over the cytosol. The beta(1) subunits are located at the periphery of the glycogen rosettes) [Bendayan 2009]
Source tissue in Rattus norvegicus: liver [Ingebritsen 1981, Carling 1991, Stapleton 1996, Beg 1978, Ingebritsen 1978, Beg 1982, Ferrer 1984, Harwood 1984, Ferrer 1985, Ferrer 1987, Weekes 1993, Henin 1996, Park 2002, Beg 1979, Weekes 1994, Beg 1984a, Woods 1996, Muoio 1999, Stein 2000, Woods 2003, Crawford 2005, Mukhtar 2008, Garcia-Villafranca 2008, Witczak 2008, Ronnett 2008]; liver [Iseli 2008, Hegarty 2009, Bendayan 2009]; brain [Stapleton 1996, Beg 1987, Gybina 2008, McCrimmon 2008, Spasic 2009]; heart [Stapleton 1996, Christ-Crain 2008, Hardie 2008, Hermann 2018]; kidney [Stapleton 1996]; lung [Stapleton 1996, Crawford 2005]; skeletal muscle [Stapleton 1996, Park 2002, Musi 2001, Witczak 2008, Christ-Crain 2008, Ronnett 2008, Hegarty 2009, Kelly 2009, Kola 2008]; hepatocyte [Henin 1996, Muoio 1999, Samari 2005, Mukhtar 2008, Garcia-Villafranca 2008, Hegarty 2009, Zou 2008]; adipose tissue [Park 2002]; adipocyte (primary) [Daval 2005]; adipose tissue (visceral and epididymal) [Kim 2008]; cerebellum [Gybina 2008]; epitrochlearis muscle [Witczak 2008]; hypothalamus (ventromedial hypothalamus) [McCrimmon 2008]; artery (intrapulmonary smooth muscle) [Robertson 2008]; lung (pulmonary arterial smooth muscle) [Robertson 2008]; smooth muscle (pulmonary arterial) [Robertson 2008]; adipose tissue (visceral adipose tissue, the predominant AMPK subunit in adipose tissue is AMPKalpha1) [Christ-Crain 2008]; cardiac muscle [Christ-Crain 2008]; cell culture (primary hypothalamic or adipose cells) [Christ-Crain 2008]; hypothalamus [Christ-Crain 2008, Ronnett 2008]; liver (AMPK activity in the liver is significantly higher in corticosterone-treated rats compared with the untreated ones) [Christ-Crain 2008]; skeletal muscle (tibialis anterior and soleus muscles) [Summermatter 2008]; adipocyte [Hardie 2008]; brain (neuronal AMPK) [Ronnett 2008]; neuron (cortical) [Ronnett 2008]; epithelial cell (alveolar epithelial type II cell, ATII cell) [Vadasz 2008]; hindlimb [Hegarty 2009]; muscle [McBride 2009, Zou 2008]; aorta endothelium [Zou 2008]; liver (expresses both alpha1 and alpha2 isoforms) [Zou 2008]; smooth muscle [Zou 2008]; endothelial cell [Li 2010]; heart (ischemic heart) [Li 2010]; extensor digitorum longus [Kelly 2009]; gastrocnemius [Kelly 2009]; myotube [Kelly 2009]; cardiac myocyte [Chan 2008]; insulinoma cell [Meares 2010]; islet, INS832/13 cells [Meares 2010]; hypothalamus (dorso-mediobasal) [Kola 2008]; arcuate nucleus [Kola 2008]; neuron [Kola 2008]; paraventricular nucleus [Kola 2008]
Source tissue in Rattus norvegicus: plasma [Kola 2008]; embryo [Spasic 2009]; hippocampus [Spasic 2009]; neuron (in neurons throughout the developing and adult brain) [Spasic 2009]; liver (AMPKalpha1beta1gamma1 is the main isoform expressed in liver) [Gao 2019]; myocyte [Moral-Sanz 2016]; pulmonary artery [Moral-Sanz 2016]; atrium [Hermann 2018]
Post-translational modification in Rattus norvegicus: phosphoprotein (the enzyme is activated by phosphorylation at Thr172, which is inhibited by naringin) [Samari 2005]; phosphoprotein (phosphorylation of AMPK at Thr172 of the alpha-subunit) [Gybina 2008, Robertson 2008, Vadasz 2008]; phosphoprotein (AMPKalpha needs to be activated by phosphorylation on Thr172) [Witczak 2008]; phosphoprotein (AMPK is activated by phosphorylation, induced e.g. by leptin) [Summermatter 2008]; phosphoprotein (activating phosphorylation of AMPK at Thr172 of the alpha-subunit, e.g. by CaMKKbeta or LBK1, dephosphorylation by phosphatase PP2C) [Hardie 2008]; phosphoprotein (the enzyme is activated by phosphorylation at Thr172) [Ronnett 2008]; phosphoprotein (phosphorylation by CaMKKbeta and LKB1, determination of phosphorylation sites by mass spectrometry, overview) [Iseli 2008]; phosphoprotein (the enzymes alpha subunit is phosphorylated at Thr172) [Hermann 2018]

Enzyme: EC 2.7.11.31: [hydroxymethylglutaryl-CoA reductase (NADPH)] kinase.

References:
[Ingebritsen 1981] Ingebritsen, T.S.; Parker, R.A.; Gibson, D.M. Regulation of liver hydroxymethylglutaryl-CoA reductase by a bicyclic phosphorylation system (1981), J. Biol. Chem., 256, 1138-1144.
[Carling 1991] Carling, D.; Clarke, P.R.; Hardie, D.G. Adenosine monophosphate-activated protein kinase: hydroxymethylglutaryl-CoA reductase kinase (1991), Methods Enzymol., 200, 362-371.
[Stapleton 1996] Stapleton, D.; Mitchelhill, K.I.; Gao, G.; Widmer, J.; Michell, B.J.; Teh, T.; House, C.M.; Fernandez, C.S.; Cox, T.; Witters, L.A.; Kemp, B.E. Mammalian AMP-activated protein kinase subfamily (1996), J. Biol. Chem., 271, 611-614.
[Beg 1978] Beg, Z.H.; Stonik, J.A.; Brewer, H.B. 3-Hydroxy-3-methylglutaryl coenzyme A reductase: regulation of enzymatic activity by phosphorylation and dephosphorylation (1978), Proc. Natl. Acad. Sci. USA, 75, 3678-3682.
[Ingebritsen 1978] Ingebritsen, T.S.; Lee, H.S.; Parker, R.A.; Gibson, D.M. Reversible modulation of the activities of both liver microsomal hydroxymethylglutaryl coenzyme A reductase and its inactivating enzyme. Evidence for regulation by phosphorylation-dephosphorylation (1978), Biochem. Biophys. Res. Commun., 81, 1268-1277.
[Beg 1982] Beg, Z.H.; Stonik, J.A. Reversible inactivation of 3-hydroxy-3-methylglutaryl coenzyme A reductase: reductase kinase and mevalonate kinase are separate enzymes (1982), Biochem. Biophys. Res. Commun., 108, 559-566.
[Ferrer 1984] Ferrer, A.; Hegardt, F.G. Phosphorylation of 3-hydroxy-3-methylglutaryl coenzyme A reductase by microsomal 3-hydroxy-3-methylglutaryl coenzyme A reductase kinase (1984), Arch. Biochem. Biophys., 230, 227-237.
[Harwood 1984] Harwood, H.J.; Brandt, K.G.; Rodwell, V.W. Allosteric activation of rat liver cytosolic 3-hydroxy-3-methylglutaryl coenzyme A reductase kinase by nucleoside diphosphates (1984), J. Biol. Chem., 259, 2810-2815.
[Ferrer 1985] Ferrer, A.; Caelles, C.; Massot, N.; Hegardt, F.G. Activation of rat liver cytosolic 3-hydroxy-3-methylglutaryl coenzyme A reductase kinase by adenosine 5-monophosphate (1985), Biochem. Biophys. Res. Commun., 132, 497-504.
[Beg 1987] Beg, Z.H.; Stonik, J.A.; Brewer, H.B. Phosphorylation and modulation of the enzymic activity of native and protease-cleaved purified hepatic 3-hydroxy-3-methylglutaryl-coenzyme A reductase by a calcium/calmodulin-dependent protein kinase (1987), J. Biol. Chem., 262, 13228-13240.
[Ferrer 1987] Ferrer, A.; Caelles, C.; Massot, N.; Hegardt, F.G. Allosteric activation of rat liver microsomal [hydroxymethylglutaryl-CoA reductase (NADPH)]kinase by nucleoside phosphates (1987), Biol. Chem. Hoppe-Seyler, 368, 249-257.
[Weekes 1993] Weekes, J.; Ball, K.L.; Caudwell, F.B.; Hardie, D.G. Specificity determinants for the AMP-activated protein kinase and its plant homologue analysed using synthetic peptides (1993), FEBS Lett., 334, 335-339.
[Omkumar 1994] Omkumar, R.V.; Darnay, B.G.; Rodwell, V.W. Modulation of syrian hamster 3-hydroxy-3-methylglutaryl-CoA reductase activity by phosphorylation. Role of serine 871 [published erratum appears in J Biol Chem 1994 Jun 10;269(23):16518] (1994), J. Biol. Chem., 269, 6810-6814.
[Henin 1996] Henin, N.; Vincent, M.F.; Van den Berghe, G. Stimulation of rat liver AMP-activated protein kinase by AMP analogues (1996), Biochim. Biophys. Acta, 1290, 197-203.
[Park 2002] Park, H.; Kaushik, V.K.; Constant, S.; Prentki, M.; Przybytkowski, E.; Ruderman, N.B.; Saha, A.K. Coordinate regulation of malonyl-CoA decarboxylase, sn-glycerol-3-phosphate acyltransferase, and acetyl-CoA carboxylase by AMP-activated protein kinase in rat tissues in response to exercise (2002), J. Biol. Chem., 277, 32571-32577.
[Beg 1979] Beg, Z.H.; Stonik, J.A.; Brewer, B. Characterization and regulation of reductase kinase, a protein kinase that modulates the enzymic activity of 3-hydroxy-3-methylglutaryl-coenzyme A reductase (1979), Proc. Natl. Acad. Sci. USA, 76, 4375-4379.
[Weekes 1994] Weekes, J.; Hawley, S.A.; Corton, J.; Shugar, D.; Hardie, D.G. Activation of rat liver AMP-activated protein kinase by kinase kinase in a purified, reconstituted system. Effects of AMP and AMP analogues (1994), Eur. J. Biochem., 219, 751-757.
[Beg 1984a] Beg, Z.H.; Stonik, J.A.; Brewer, B. In vivo modulation of rat liver 3-hydroxy-3-methylglutaryl-coenzyme A reductase, reductase kinase, and reductase kinase kinase by mevalonolactone (1984), Proc. Natl. Acad. Sci. USA, 81, 7293-7297.
[Woods 1996] Woods, A.; Cheung, P.C.; Smith, F.C.; Davison, M.D.; Scott, J.; Beri, R.K.; Carling, D. Characterization of AMP-activated protein kinase beta and gamma subunits. Assembly of the heterotrimeric complex in vitro (1996), J. Biol. Chem., 271, 10282-10290.
[Muoio 1999] Muoio, D.M.; Seefeld, K.; Witters, L.A.; Coleman, R.A. AMP-activated kinase reciprocally regulates triacylglycerol synthesis and fatty acid oxidation in liver and muscle: evidence that sn-glycerol-3-phosphate acyltransferase is a novel target (1999), Biochem. J., 338, 783-791.
[Stein 2000] Stein, S.C.; Woods, A.; Jones, N.A.; Davison, M.D.; Carling, D. The regulation of AMP-activated protein kinase by phosphorylation (2000), Biochem. J., 345, 437-443.
[Musi 2001] Musi, N.; Hayashi, T.; Fujii, N.; Hirshman, M.F.; Witters, L.A.; Goodyear, L.J. AMP-activated protein kinase activity and glucose uptake in rat skeletal muscle (2001), Am. J. Physiol., 280, E677-684.
[Woods 2003] Woods, A.; Vertommen, D.; Neumann, D.; Tuerk, R.; Bayliss, J.; Schlattner, U.; Wallimann, T.; Carling, D.; Rider, M.H. Identification of phosphorylation sites in AMP-activated protein kinase (AMPK) for upstream AMPK kinases and study of their roles by site-directed mutagenesis (2003), J. Biol. Chem., 278, 28434-28442.
[Samari 2005] Samari, H.R.; Moeller, M.T.N.; Holden, L.; Asmyhr, T.; Seglen, P.O. Stimulation of hepatocytic AMP-activated protein kinase by okadaic acid and other autophygy-suppressive toxins (2005), Biochem. J., 386, 237-244.
[Crawford 2005] Crawford, R.M.; Treharne, K.J.; Best, O.G.; Muimo, R.; Riemen, C.E.; Mehta, A A novel physical and functional association between nucleoside diphosphate kinase A and AMP-activated protein kinase alpha1 in liver and lung (2005), Biochem. J., 392, 201-209.
[Daval 2005] Daval, M.; Diot-Dupuy F.; Bazin, R.; Hainault, I.; Viollet, B.; Vaulont, S.; Hajduch, E.; Ferr้, P.; Foufelle, F. Anti-lipolytic action of AMP-activated protein kinase in rodent adipocytes (2005), J. Biol. Chem., 280, 25250-25257.
[Mukhtar 2008] Mukhtar, M.H.; Payne, V.A.; Arden, C.; Harbottle, A.; Khan, S.; Lange, A.J.; Agius, L. Inhibition of glucokinase translocation by AMP-activated protein kinase is associated with phosphorylation of both GKRP and 6-phosphofructo-2-kinase/fructose-2,6-bisphosphatase (2008), Am. J. Physiol. Regul. Integr. Comp. Physiol., 294, R766-R774.
[Borger 2008] Borger, D.R.; Gavrilescu, L.C.; Bucur, M.C.; Ivan, M.; Decaprio, J.A. AMP-activated protein kinase is essential for survival in chronic hypoxia (2008), Biochem. Biophys. Res. Commun., 370, 230-234.
[Garcia-Villafranca 2008] Garcia-Villafranca, J.; Guillen, A.; Castro, J. Ethanol consumption impairs regulation of fatty acid metabolism by decreasing the activity of AMP-activated protein kinase in rat liver (2008), Biochimie, 90, 460-466.
[Kim 2008] Kim, S.J.; Jung, J.Y.; Kim, H.W.; Park, T. Anti-obesity effects of Juniperus chinensis extract are associated with increased AMP-activated protein kinase expression and phosphorylation in the visceral adipose tissue of rats (2008), Biol. Pharm. Bull., 31, 1415-1421.
[Gybina 2008] Gybina, A.A.; Prohaska, J.R. Copper deficiency results in AMP-activated protein kinase activation and acetyl-CoA carboxylase phosphorylation in rat cerebellum (2008), Brain Res., 1204, 69-76.
[Witczak 2008] Witczak, C.A.; Sharoff, C.G.; Goodyear, L.J. AMP-activated protein kinase in skeletal muscle: from structure and localization to its role as a master regulator of cellular metabolism (2008), Cell. Mol. Life Sci., 65, 3737-3755.
[McCrimmon 2008] McCrimmon, R.J.; Shaw, M.; Fan, X.; Cheng, H.; Ding, Y.; Vella, M.C.; Zhou, L.; McNay, E.C.; Sherwin, R.S. Key role for AMP-activated protein kinase in the ventromedial hypothalamus in regulating counterregulatory hormone responses to acute hypoglycemia (2008), Diabetes, 57, 444-450.
[Robertson 2008] Robertson, T.P.; Mustard, K.J.; Lewis, T.H.; Clark, J.H.; Wyatt, C.N.; Blanco, E.A.; Peers, C.; Hardie, D.G.; Evans, A.M. AMP-activated protein kinase and hypoxic pulmonary vasoconstriction (2008), Eur. J. Pharmacol., 595, 39-43.
[Christ-Crain 2008] Christ-Crain, M.; Kola, B.; Lolli, F.; Fekete, C.; Seboek, D.; Wittmann, G.; Feltrin, D.; Igreja, S.C.; Ajodha, S.; Harvey-White, J.; Kunos, G.; Mueller, B.; Pralong, F.; Aubert, G.; Arnaldi, G.; Giacchetti, G.; Boscaro, M.; Grossman, A.B.; Korbonits, M. AMP-activated protein kinase mediates glucocorticoid-induced metabolic changes: a novel mechanism in Cushings syndrome (2008), FASEB J., 22, 1672-1683.
[Summermatter 2008] Summermatter, S.; Mainieri, D.; Russell, A.P.; Seydoux, J.; Montani, J.P.; Buchala, A.; Solinas, G.; Dulloo, A.G. Thrifty metabolism that favors fat storage after caloric restriction: a role for skeletal muscle phosphatidylinositol-3-kinase activity and AMP-activated protein kinase (2008), FASEB J., 22, 774-785.
[Hardie 2008] Hardie, D.G. Role of AMP-activated protein kinase in the metabolic syndrome and in heart disease (2008), FEBS Lett., 582, 81-89.
[Ronnett 2008] Ronnett, G.V.; Aja, S. AMP-activated protein kinase in the brain (2008), Int. J. Obes., 32, S42-S48.
[Riek 2008] Riek, U.; Scholz, R.; Konarev, P.; Rufer, A.; Suter, M.; Nazabal, A.; Ringler, P.; Chami, M.; Mueller, S.A.; Neumann, D.; Forstner, M.; Hennig, M.; Zenobi, R.; Engel, A.; Svergun, D.; Schlattner, U.; Wallimann, T. Structural properties of AMP-activated protein kinase: dimerization, molecular shape, and changes upon ligand binding (2008), J. Biol. Chem., 283, 18331-18343.
[Iseli 2008] Iseli, T.J.; Oakhill, J.S.; Bailey, M.F.; Wee, S.; Walter, M.; van Denderen, B.J.; Castelli, L.A.; Katsis, F.; Witters, L.A.; Stapleton, D.; Macaulay, S.L.; Michell, B.J.; Kemp, B.E. AMP-activated protein kinase subunit interactions: beta1:gamma1 association requires beta1 Thr-263 and Tyr-267 (2008), J. Biol. Chem., 283, 4799-4807.
[Vadasz 2008] Vadasz, I.; Dada, L.A.; Briva, A.; Trejo, H.E.; Welch, L.C.; Chen, J.; Toth, P.T.; Lecuona, E.; Witters, L.A.; Schumacker, P.T.; Chandel, N.S.; Seeger, W.; Sznajder, J.I. AMP-activated protein kinase regulates CO2-induced alveolar epithelial dysfunction in rats and human cells by promoting Na,K-ATPase endocytosis (2008), J. Clin. Invest., 118, 752-762.
[Hegarty 2009] Hegarty, B.D.; Turner, N.; Cooney, G.J.; Kraegen, E.W. Insulin resistance and fuel homeostasis: the role of AMP-activated protein kinase (2009), Acta Physiol. (Oxf.), 196, 129-145.
[Oakhill 2009] Oakhill, J.S.; Scott, J.W.; Kemp, B.E. Structure and function of AMP-activated protein kinase (2009), Acta Physiol. (Oxf.), 196, 3-14.
[McBride 2009] McBride, A.; Hardie, D.G. AMP-activated protein kinase--a sensor of glycogen as well as AMP and ATP? (2009), Acta Physiol. (Oxf.), 196, 99-113.
[Zou 2008] Zou, M.H.; Wu, Y. AMP-activated protein kinase activation as a strategy for protecting vascular endothelial function (2008), Clin. Exp. Pharmacol. Physiol., 35, 535-545.
[Li 2010] Li, C.; Keaney, J.F. AMP-activated protein kinase: a stress-responsive kinase with implications for cardiovascular disease (2010), Curr. Opin. Pharmacol., 10, 111-115.
[Kelly 2009] Kelly, M.; Gauthier, M.S.; Saha, A.K.; Ruderman, N.B. Activation of AMP-activated protein kinase by interleukin-6 in rat skeletal muscle: association with changes in cAMP, energy state, and endogenous fuel mobilization (2009), Diabetes, 58, 1953-1960.
[Chan 2008] Chan, A.Y.; Dolinsky, V.W.; Soltys, C.L.; Viollet, B.; Baksh, S.; Light, P.E.; Dyck, J.R. Resveratrol inhibits cardiac hypertrophy via AMP-activated protein kinase and Akt (2008), J. Biol. Chem., 283, 24194-24201.
[Meares 2010] Meares, G.P.; Hughes, K.J.; Jaimes, K.F.; Salvatori, A.S.; Rhodes, C.J.; Corbett, J.A. AMP-activated protein kinase attenuates nitric oxide-induced beta-cell death (2010), J. Biol. Chem., 285, 3191-3200.
[Bendayan 2009] Bendayan, M.; Londono, I.; Kemp, B.E.; Hardie, G.D.; Ruderman, N.; Prentki, M. Association of AMP-activated protein kinase subunits with glycogen particles as revealed in situ by immunoelectron microscopy (2009), J. Histochem. Cytochem., 57, 963-971.
[Kola 2008] Kola, B. Role of AMP-activated protein kinase in the control of appetite (2008), J. Neuroendocrinol., 20, 942-951.
[Chen 2009] Chen, L.; Jiao, Z.H.; Zheng, L.S.; Zhang, Y.Y.; Xie, S.T.; Wang, Z.X.; Wu, J.W. Structural insight into the autoinhibition mechanism of AMP-activated protein kinase (2009), Nature, 459, 1146-1149.
[Spasic 2009] Spasic, M.R.; Callaerts, P.; Norga, K.K. AMP-activated protein kinase (AMPK) molecular crossroad for metabolic control and survival of neurons (2009), Neuroscientist, 15, 309-316.
[Mobbs 2015] Mobbs, J.I.; Koay, A.; Di Paolo, A.; Bieri, M.; Petrie, E.J.; Gorman, M.A.; Doughty, L.; Parker, M.W.; Stapleton, D.I.; Griffin, M.D.; Gooley, P.R. Determinants of oligosaccharide specificity of the carbohydrate-binding modules of AMP-activated protein kinase (2015), Biochem. J., 468, 245-257.
[Gao 2019] Gao, F.; Qian, Y.J.; Chen, F.H.; Zhu, H.B. Comparative analysis of stimulation and binding characteristics of adenosine analogs to AMP-activated protein kinase (2019), J. Asian Nat. Prod. Res., 21, 916-927 .
[Moral-Sanz 2016] Moral-Sanz, J.; Mahmoud, A.; Ross, F.; Eldstrom, J.; Fedida, D.; Hardie, D.; Evans, A. AMP-activated protein kinase inhibits Kv1.5 channel currents of pulmonary arterial myocytes in response to hypoxia and inhibition of mitochondrial oxidative phosphorylation (2016), J. Physiol., 594, 4901-4915 .
[Hermann 2018] Hermann, R.; Mestre Cordero, V.; Fernandez Pazos, M.; Reznik, F.; Velez, D.; Savino, E.; Marina Prendes, M.; Varela, A. Differential effects of AMP-activated protein kinase in isolated rat atria subjected to simulated ischemia-reperfusion depending on the energetic substrates available (2018), Pflugers Arch., 470, 367-383 .